A biosynthetic gene cluster
Organism: Phoma sp. MF5453 (NCBI taxon 1828523)
Biosynthetic class: PKS, Iterative type I
Locus: KU946987.1, positions 1-69700. Evidence linking the locus to the compound: Knock-out studies; Enzymatic assays; Heterologous expression
Annotation: completeness complete, quality questionable.

Genes, in cluster order
mfL3 (AMY15054.1; 1232 aa, - strand): transcription factor
mfL2 (AMY15055.1; 598 aa, + strand): MFS transporter. predicted role: transport
mfL1 (AMY15056.1; 1327 aa, + strand): hypothetical protein
mfpks1 (AMY15057.1; 2605 aa, - strand): tetraketide synthase MF-SQTKS. role: scaffold biosynthesis (shown by other in vivo study); domain order PKS_KS(Iterative-KS) - PKS_AT - PKS_DH - cMT - PKS_ER - PKS_KR - PKS_PP
mfM1 (AMY15058.1; 386 aa, + strand): copper dependent oxygenase
mfM2 (AMY15059.1; 563 aa, + strand): MFS transporter. predicted role: transport
mfM3 (AMY15060.1; 339 aa, - strand): NADP dependent dehydrogenase. predicted role: biosynthetic, additional
mfM4 (AMY15061.1; 496 aa, + strand): acyltransferase AT1. role: tailoring (shown by knock-out); domains Transferase
mfM5 (AMY15062.1; 126 aa, - strand): mfM5 protein
mfM6 (AMY15063.1; 547 aa, + strand): MFS transporter. predicted role: transport
mfM7 (AMY15064.1; 729 aa, + strand): phenylalanine ammonia-lyase
mfM8 (AMY15065.1; 320 aa, - strand): esterase/lipase. predicted role: biosynthetic, additional
mfM9 (AMY15066.1; 541 aa, - strand): acyl-CoA synthetase/ligase. predicted role: biosynthetic, additional; domain order AMP-binding
mfM10 (AMY15067.1; 595 aa, + strand): hydrolase. predicted role: biosynthetic, additional
mfpks2 (AMY15068.1; 2561 aa, + strand): hexaketide synthase MF-SQHKS. role: scaffold biosynthesis; domain order PKS_KS(Iterative-KS) - PKS_AT - PKS_DH - cMT - PKS_ER - PKS_KR - PKS_PP
mfR1 (AMY15069.1; 297 aa, - strand): putative non-heme iron dependent
mfR2 (AMY15070.1; 293 aa, + strand): putative non-heme iron dependent
mfR3 (AMY15071.1; 465 aa, - strand): citrate synthase
mfR4 (AMY15072.1; 468 aa, + strand): acyltransferase-3 superfamily AT2. predicted role: biosynthetic, additional
mfR5 (AMY15073.1; 523 aa, - strand): MFS transporter. predicted role: transport
mfR6 (AMY15074.1; 419 aa, + strand): squalene synthase. predicted role: biosynthetic; domains phytoene_synt
mfR7 (AMY15075.1; 244 aa, + strand): ab hydrolase. predicted role: biosynthetic, additional; domains Abhydrolase_6

References: doi:10.1039/c6cc02130a

This cluster makes squalestatin S1 (MIBiG BGC0001339).

Compounds
squalestatin S1: C35H46O13, 674.2938 Da; SMILES CC[C@H](C)C[C@H](C)\C=C\C(=O)O[C@@H]1C[C@]2(CCC(=C)[C@@H](OC(C)=O)[C@H](C)CC3=CC=CC=C3)O[C@@]1(C(O)=O)[C@@](O)([C@H](O2)C(O)=O)C(O)=O; bioactivity: antifungal, inhibitor; structure evidence: NMR; Mass spectrometry; database ids npatlas:NPA011630, chemspider:4942838